RHEA:16213: glucuronosyl-N-acetylglucosaminyl-proteoglycan 4-alpha-N-acetylglucosaminyltransferase

Enzyme classification: EC 2.4.1.224, glucuronosyl-N-acetylglucosaminyl-proteoglycan 4-alpha-N-acetylglucosaminyltransferase
Equation: 3-O-{[(1->4)-beta-D-GlcA-(1->4)-alpha-D-GlcNAc](n)-(1->4)-beta-D-GlcA-(1->3)-beta-D-Gal-(1->3)-beta-D-Gal-(1->4)-beta-D-Xyl}-L-seryl-[protein] + UDP-N-acetyl-alpha-D-glucosamine = 3-O-{alpha-D-GlcNAc-[(1->4)-beta-D-GlcA-(1->4)-alpha-D-GlcNAc](n)-(1->4)-beta-D-GlcA-(1->3)-beta-D-Gal-(1->3)-beta-D-Gal-(1->4)-beta-D-Xyl}-L-seryl-[protein] + UDP + H(+)
Left side:
- 3-O-{[(1->4)-beta-D-GlcA-(1->4)-alpha-D-GlcNAc](n)-(1->4)-beta-D-GlcA-(1->3)-beta-D-Gal-(1->3)-beta-D-Gal-(1->4)-beta-D-Xyl}-L-seryl-[protein]: POLYMER:12621; formula C26H40NO22(C14H20NO11)n, charge (-1)(-1)n; polymer of CHEBI:132415
- UDP-N-acetyl-alpha-D-glucosamine [UDP-N-acetyl-α-D-glucosamine(2−)]: CHEBI:57705; formula C17H25N3O17P2, charge -2; SMILES CC(=O)N[C@H]1[C@@H](OP(=O)([O-])OP(=O)([O-])OC[C@H]2O[C@@H](n3ccc(=O)[nH]c3=O)[C@H](O)[C@@H]2O)O[C@H](CO)[C@@H](O)[C@@H]1O
Right side:
- 3-O-{alpha-D-GlcNAc-[(1->4)-beta-D-GlcA-(1->4)-alpha-D-GlcNAc](n)-(1->4)-beta-D-GlcA-(1->3)-beta-D-Gal-(1->3)-beta-D-Gal-(1->4)-beta-D-Xyl}-L-seryl-[protein]: POLYMER:12623; formula C34H53N2O27(C14H20NO11)n, charge (-1)(-1)n; polymer of CHEBI:132416
- UDP [UDP(3−)]: CHEBI:58223; formula C9H11N2O12P2, charge -3; SMILES O=c1ccn([C@@H]2O[C@H](COP(=O)([O-])OP(=O)([O-])[O-])[C@@H](O)[C@H]2O)c(=O)[nH]1
- H(+) [hydron]: CHEBI:15378; formula H, charge 1; SMILES [H+]
Status: approved, chemically balanced.
Gene Ontology function: GO:0050508 glucuronosyl-N-acetylglucosaminyl-proteoglycan 4-alpha-N-acetylglucosaminyltransferase activity
Cross-references: MetaCyc 2.4.1.224-RXN; KEGG R07334

Enzymes curated in Swiss-Prot (11 proteins, 6 organisms):
- Bos taurus (Bovine): EXT2, Exostosin-2 (O77783; physiological direction left-to-right; experimental; PMID:10639137, PMID:9756849)
- Caenorhabditis elegans: rib-2, Exostosin-like-3 homolog (O01705; experimental; PMID:11121397, PMID:17237233)
- Drosophila melanogaster (Fruit fly): ttv, Exostosin-1 (Q9V730; physiological direction left-to-right; experimental; PMID:16303756); sotv, Exostosin-2 (Q9Y169)
- Homo sapiens (Human): EXTL1, Exostosin-like 1 (Q92935; experimental; PMID:11390981); EXT2, Exostosin-2 (Q93063; physiological direction left-to-right; experimental; PMID:36402845, PMID:36593275)
- Mus musculus (Mouse): Ext2, Exostosin-2 (P70428; physiological direction left-to-right; experimental; PMID:10639137); Extl1, Exostosin-like 1 (Q9JKV7; by similarity)
- Danio rerio (Zebrafish) (Brachydanio rerio): ext1c, Exostosin-1c (Q5IGR6); ext1b, Exostosin-1b (Q5IGR7); ext1a, Exostosin-1a (Q5IGR8)

Literature: PMID:11121397, PMID:11256613, PMID:11390981, PMID:9756849
